Propafenone
Danio rerio, Comparative Toxicogenomics Database, MeSH D011405

Interactions in context:
- Propafenone binds to and results in decreased activity of KCNH2 protein (PMID 14678746)
